SNHG5 (Homo sapiens): relations recorded in Comparative Toxicogenomics Database
Pathway Commons computed the links between genes from records about chemicals. Many just mean that two genes share a chemical or a treatment in the cited papers.

SNHG5 has its state changed by AQP7 [PMID 11972053, 32406909]; AQP9 [PMID 11972053, 19341753, 32406909]; AS3MT [PMID 28537708, 32406909]; CTSL [PMID 23968587, 32406909]; GSTO1 [PMID 16930657, 32406909]; PNP [PMID 12928150, 19248796, 32406909]; SLCO1B1 [PMID 16479312, 32406909].
SNHG5 is affected by Lactic Acid [PMID 30851411]; N,N-diethyl-m-toluamide [PMID 28991164]; aflatoxin B1 [PMID 27153756]; alpha phellandrene [PMID 25075043]; aristolochic acid A [PMID 33212167]; arsenite(3-) [PMID 32406909]; bisphenol A [PMID 30903817]; chloropicrin [PMID 26352163]; cisplatin [PMID 27392435]; cyclosporin A [PMID 20106945]; dicrotophos [PMID 28302478]; fipronil [PMID 28991164]; methylisothiazolinone [PMID 31629900]; methylmercury chloride [PMID 28001369]; paracetamol [PMID 29067470]; testosterone [PMID 33359661]; tungsten molecular entity [PMID 28666766]; tunicamycin [PMID 29453283]; valproic acid [PMID 23179753, 26272509, 27188386, 28001369].
SNHG5 is in a complex with G3BP1.